MNXR177416: RXN-9127.c

Reaction: malonyl-CoA (MNXM1106093) = 1-(2,4,6-trihydroxy-3-methylphenyl)ethanone (MNXM1371050)
Not balanced or not checked.
Compounds:
- malonyl-CoA (MNXM1106093; chebi:57384), C24H33N7O19P3S, charge -5, SMILES CC(C)(COP(=O)([O-])OP(=O)([O-])OC[C@H]1O[C@@H](N2C=NC3=C2N=CN=C3N)[C@H](O)[C@@H]1OP(=O)([O-])[O-])[C@@H](O)C(=O)NCCC(=O)NCCSC(=O)CC(=O)[O-]
- 1-(2,4,6-trihydroxy-3-methylphenyl)ethanone (MNXM1371050; metacycM:CPD-25232), C9H10O4, charge 0, SMILES CC(=O)C1=C(O)C=C(O)C(C)=C1O

The same reaction in each source database:
- ModelSEED rxn25377 (RXN-9127.c): Malonyl-CoA = methylphoracetophenone
